# Nuclear receptor subfamily 3 group C
Organism: Homo sapiens
Source: HGNC, mainclass

Members (4):
1. AR, NR3C1, NR3C2, PGR